Reaction: 2 H(+) (MNXM1) + 1,2-dihexadecanoyl-sn-glycero-3-phosphoethanolamine (MNXM32178) + 2 O2 (MNXM735438) + 2 NADPH (MNXM738702) = 2 NADP(+) (MNXM5) + Phosphatidylethanolamine (dihexadec-9enoyl, n-C16:1) (MNXM739592) + 4 H2O (WATER)
Mass and charge balanced.

The same reaction in each source database:
- BiGG: 4 H2O H2O + 2 Nicotinamide adenine dinucleotide phosphate + Phosphatidylethanolamine (dihexadec-9enoyl, n-C16:1) = 2 H+ + 2 Nicotinamide adenine dinucleotide phosphate - reduced + 2 O2 O2 + Phosphatidylethanolamine (dihexadecanoyl, n-C16:0)

Names: PE160 desaturase pe C160 pe C161d9

Source identifiers: BiGG DESATPE160
MetaNetX MNXR155736
